# Midazolam maleate (USAN)
KEGG drug D05028

Properties:
  Formula: C18H13ClFN3. C4H4O4
  Exact mass: 441.0892
  Mol weight: 441.84

Efficacy:
  Anesthetic (intravenous), Sedative-hypnotic

Targets:
  GABAA-receptor (benzodiazepine binding site) agonist

Pathways of the targets:
  Neuroactive ligand-receptor interaction (hsa04080)
  GABAergic synapse (hsa04727)

Metabolism:
  Enzyme: CYP3A4

Interactions:
  Drug interaction

Class:
  Neuropsychiatric agent
  DG01835  Benzodiazepine sedative-hypnotics
  DG01567  GABA-A receptor agonist
  DG03199  Antiepileptic agent
  Metabolizing enzyme substrate
  DG01633  CYP3A/CYP3A4 substrate
  DG02913  CYP3A4 substrate

Classification:
  Anatomical Therapeutic Chemical (ATC) classification > N NERVOUS SYSTEM > N05 PSYCHOLEPTICS > N05C HYPNOTICS AND SEDATIVES > N05CD Benzodiazepine derivatives > N05CD08 Midazolam
  Drug groups > Neuropsychiatric agent > DG01835  Benzodiazepine sedative-hypnotics > DG00920  Midazolam
  Drug groups > Neuropsychiatric agent > DG01567  GABA-A receptor agonist > DG00920  Midazolam
  Drug groups > Neuropsychiatric agent > DG03199  Antiepileptic agent > DG00920  Midazolam
  Drug groups > Metabolizing enzyme substrate > DG01633  CYP3A/CYP3A4 substrate > DG02913  CYP3A4 substrate > DG00920  Midazolam
  Target-based classification of drugs > Ion channels > Ligand-gated ion channels > GABA (ionotropic) > GABR
  Drug metabolizing enzymes and transporters [br08309.html] > Drug metabolizing enzymes

Comment:
  Benzodiazepines
  ATC code: N05CD08
  Chemical structure group: DG00920
  Product (DG00920): D00550<JP/US> D00696<US>

Cross-references:
  CAS: 59467-94-6
  PubChem: 47206755
  LigandBox: D05028
  J-GLOBAL: J276.248J
